Reaction: erythritol (MNXM1371602) + ATP (MNXM3) = H(+) (MNXM1) + ADP (MNXM40333) + D-erythritol 1-phosphate (MNXM48428)
Mass and charge balanced.
Compounds:
- erythritol (MNXM1371602; chebi:17113), C4H10O4, charge 0, SMILES OC[C@@H](O)[C@@H](O)CO
- ATP (MNXM3; chebi:30616), C10H12N5O13P3, charge -4, SMILES NC1=NC=NC2=C1N=CN2[C@@H]1O[C@H](COP(=O)([O-])OP(=O)([O-])OP(=O)([O-])[O-])[C@@H](O)[C@H]1O
- H(+) (MNXM1; mnx:PROTON), H, charge 1, SMILES [H+]
- ADP (MNXM40333; chebi:456216), C10H12N5O10P2, charge -3, SMILES NC1=NC=NC2=C1N=CN2[C@@H]1O[C@H](COP(=O)([O-])OP(=O)([O-])[O-])[C@@H](O)[C@H]1O
- D-erythritol 1-phosphate (MNXM48428; chebi:131849), C4H9O7P, charge -2, SMILES O=P([O-])([O-])OC[C@H](O)[C@H](O)CO

The same reaction in each source database:
- KEGG: ATP + Erythritol <=> ADP + D-Erythritol 1-phosphate
- MetaCyc: erythritol + ATP => D-erythritol 1-phosphate + ADP + H+
- Rhea: erythritol + ATP = D-erythritol 1-phosphate + ADP + H(+)
- ModelSEED: ATP + Phycite = ADP + H+ + (2R,3S)-4-(phosphonatooxy)butane-1,2,3-triol

Names: ATP:erythritol 1-phosphotransferase; erythritol kinase (D-erythritol 1-phosphate-forming)
EC numbers: 2.7.1.215 (erythritol kinase (D-erythritol 1-phosphate-forming))
Source identifiers: KEGG R11536, MetaCyc RXN-17770, Rhea 49624, ModelSEED rxn41224
MetaNetX MNXR114829
